Kcna5 (MGI:MGI:96662)
GO-CAM causal activity model. Organism: Mus musculus.

Annotated activities:
- Kcna5 acts causally upstream of or within regulation of vasoconstriction [PMID 11481235]
- Kcna5 acts causally upstream of or within potassium ion transport [PMID 8226976, PMID 8576199]
- Kcna5 acts causally upstream of or within negative regulation of potassium ion transport [PMID 8226976]
- Kcna5 acts causally upstream of or within regulation of membrane potential [PMID 15277200]
- Kcna5 acts causally upstream of or within Notch signaling pathway [PMID 23117660]
- Kcna5 has potassium channel inhibitor activity [PMID 8226976]
- Kcna5 has protein binding; input Kcne2; occurs in regular ventricular cardiac myocyte [PMID 18603586]
- Kcna5 has protein binding; input Dlg1; occurs in heart [PMID 15277200]
- Kcna5 has protein binding; input Cav3; occurs in heart [PMID 15277200]
- Kcna5 has voltage-gated potassium channel activity [PMID 8226976]
Other statements:
- Kcna5 (located in intercalated disc (part of regular ventricular cardiac myocyte)) [PMID 18603586]
- Kcna5 (located in membrane (part of regular ventricular cardiac myocyte)) [PMID 18603586]
- Kcna5 (located in plasma membrane) [PMID 15277200]
- Kcna5 (located in plasma membrane) [PMID 8226976]